RELA (Homo sapiens): relations recorded in Comparative Toxicogenomics Database (part 2 of 2)
This database curates links between chemicals and genes. Its gene-to-gene pairs are inferred by rule, often only because both genes are linked to the same chemical, so the cited papers may not show a direct effect.

RELA is affected by N,N,N',N'-tetrakis(2-pyridylmethyl)ethylenediamine [PMID 16606632]; N,N-dimethylsphingosine [PMID 19284563]; N-[2-(4-bromocinnamylamino)ethyl]isoquinoline-5-sulfonamide [PMID 22188298]; N-acetyl-L-cysteine [PMID 7491977, 8760145, 15139008, 17925309, 18457675, 19176594 and 32 more]; N-acetylsphingosine [PMID 12853972]; N-benzyloxycarbonyl-L-leucyl-L-leucyl-L-leucinal [PMID 14527959, 14581482, 15498850, 16026644, 17644113, 18457675 and 5 more]; N-methyl-4-phenylpyridinium [PMID 25232110, 34427876, 34732784, 36174668]; N-phenylthiourea [PMID 16447258]; N-tosyl-L-phenylalanyl chloromethyl ketone [PMID 10467400, 10616907, 10640779, 12016129, 15687330, 16631160 and 1 more]; Niacin [PMID 18550065]; Nicotine [PMID 16254210, 18448488, 34171359, 34890707]; Nicotinic acid [PMID 18550065]; Nodularin [PMID 21262250]; Nonylphenol [PMID 10614622, 34843692, 35998786]; Obacunone [PMID 21333732]; Omeprazole [PMID 30452898]; PP2 [PMID 17671207]; Pachymic acid [PMID 28578904]; Pentoxifylline [PMID 33775688]; Phosphorus [PMID 17715259]; Phytolaccoside E [PMID 36460195]; Piplartine [PMID 29109039]; Polystyrenes [PMID 23274767]; Resveratrol [PMID 10843709, 11858183, 12002526, 12208745, 12569576, 12689943 and 63 more]; Rhein [PMID 21457705].
RELA is affected by Rosiglitazone [PMID 11397815, 20021931, 21926265]; S-(1,2-dichlorovinyl)-L-cysteine [PMID 15967204]; S-butyl-DL-homocysteine (S,R)-sulfoximine [PMID 20116392, 20351055]; S-nitrosoglutathione [PMID 21464294]; SB 203580 [PMID 10873158, 18215737, 18457675, 18599499, 22036725, 29412148 and 3 more]; SB-202190 [PMID 23114885, 25540590, 28600121, 32305283]; SCH772984 [PMID 32156566]; SDZ PSC 833 [PMID 17097285]; SM-164 [PMID 22241084]; Salinomycin [PMID 32822738]; Salmeterol xinafoate [PMID 15531761]; Schizandrin A [PMID 32057180]; Selegiline [PMID 28108387]; Selenium [PMID 19244175, 21481475]; Sodium oleate [PMID 32613381]; Sodium salicylate [PMID 10328874, 23504962]; Sulfates [PMID 25395096]; T-2 toxin [PMID 34581912]; Tanshinone I [PMID 30268796]; Tetramethylthiourea [PMID 10022265]; Tiron [PMID 17395010]; Tylophorine [PMID 19284764]; U0126 [PMID 18448488, 22387281, 22706169, 27087131, 29528074, 29753068 and 2 more]; Vitamin E [PMID 23114885, 35349355]; Voacamine [PMID 34856211].
RELA is affected by Y-27632 [PMID 17322126, 22226621, 35388712]; Zinc deficiency [PMID 12429649, 16472982, 16606632, 18593933]; [6]-Shogaol [PMID 23899529]; acenaphthoquinone [PMID 17082565, 17925309]; acetaldehyde [PMID 10799556, 14619338]; acetylsalicylic acid [PMID 10328874, 15188000, 15489888, 15770215, 16600694, 20137092]; acid [PMID 19074641]; acrolein [PMID 18951912, 27238871, 31639409, 36055550]; acrylamide [PMID 24508477, 27836571]; acteoside [PMID 21756928, 23527233]; adenosine [PMID 24224954]; afatinib [PMID 22242139]; agrimoniin [PMID 27473819]; alantolactone [PMID 22721982]; all-trans-retinoic acid [PMID 15498508, 16054129, 17701358, 18098270, 18280257, 18922099 and 1 more]; allicin [PMID 25729217, 27561292]; allopurinol [PMID 28949055]; alloxan [PMID 19020780]; alloxanthine [PMID 28949055]; alpha-naphthoflavone [PMID 24431215]; alpinumisoflavone [PMID 23850732]; alternariol [PMID 35405071]; aluminium sulfate (anhydrous) [PMID 22099153]; alvespimycin [PMID 37586545]; amidotrizoic acid [PMID 21036957].
RELA is affected by amifostine [PMID 10590050, 19010997]; amiloride [PMID 12065299, 12107048]; andrographolide [PMID 35724838, 35917943]; anethole [PMID 10871845]; anthra[1,9-cd]pyrazol-6(2H)-one [PMID 18507870, 19074641, 20534739, 22706169, 25540590, 25888188 and 3 more]; antimycin A [PMID 24609059]; antroquinonol [PMID 25656647]; apigenin [PMID 15090468, 15113938, 22634262, 24148603]; apocynin [PMID 19281832, 27393034]; aristolochic acid A [PMID 31226360]; arsenite(3-) [PMID 20199942, 22387281, 22564430, 23469214, 24704393, 26677073 and 1 more]; artenimol [PMID 20152819, 31976328]; aspalathin [PMID 25338943, 25655391]; astaxanthin [PMID 34439521]; astilbin [PMID 29471006]; astragaloside IV [PMID 33285147, 36322813]; auranofin [PMID 10594346]; azadirachtin A [PMID 20429769]; baicalein [PMID 21803068, 29481769, 33838155]; belinostat [PMID 18223231]; benzene [PMID 11306435, 33064461]; benzo[a]pyrene [PMID 12393170, 20106945, 24431215, 27329536, 31154059]; benzo[a]pyrene diol epoxide I [PMID 24431215, 37436145]; berberine [PMID 34427876]; beta-D-glucosamine 6-sulfate [PMID 21877189].
RELA is affected by beta-Elemonic acid [PMID 33878321]; beta-carotene [PMID 26733226]; bifenthrin [PMID 29775722, 29793499, 30102949, 32061760]; bilirubin IXalpha [PMID 27578021]; biochanin A [PMID 12111696]; bis(2-chloroethyl) sulfide [PMID 18200059, 22036725]; bis(2-ethylhexyl) phthalate [PMID 28412506, 30944277, 32991955, 36394428]; bisphenol A [PMID 10614622, 18521933, 20499049, 20600708, 25047101, 27522653 and 21 more]; bisphenol F [PMID 34186270]; bortezomib [PMID 12893773, 16230421, 16904634, 17164350, 17626072, 18223231 and 5 more]; bosentan [PMID 12388107]; brazilein [PMID 23707804]; bufalin [PMID 23091618, 23949904]; butan-1-ol [PMID 19284563]; butein [PMID 20696233]; cadmium atom [PMID 21481475, 26514923, 31154059, 32917723, 34416349, 34510229 and 4 more]; cadmium dichloride [PMID 15240131, 17391980, 22041583, 22961094, 23575899, 23948867 and 4 more]; calcidiol [PMID 34255241]; calcitriol [PMID 18515093, 19748465, 22615136]; calcium silicate [PMID 21762757]; calyculin a [PMID 12853972]; camptothecin [PMID 36394428]; cannabidiol [PMID 27932991, 30096889, 32060308, 33864076]; capsaicin [PMID 12214859, 16540674]; carbamazepine [PMID 10700573, 24752500].
RELA is affected by carbidopa [PMID 34560070]; carboplatin [PMID 12675310, 15120608]; carmustine [PMID 12675310]; carnosic acid [PMID 25271104, 31705926]; carrageenan [PMID 22561171]; carvacrol [PMID 32535744]; caryophyllene [PMID 32359221]; celastrol [PMID 16769766]; celecoxib [PMID 15489888, 15570007, 16685529, 17097285, 19635192]; ceramide [PMID 9973483]; ceritinib [PMID 35803438]; cetrorelix [PMID 21062912]; cetylpyridinium [PMID 16253096]; chelator [PMID 30911355]; chelerythrine [PMID 12388107, 19074641]; chloroform [PMID 11306435]; chloroquine [PMID 15139008, 26116531, 32060308]; cholesterol [PMID 23274767]; chondroitin sulfate [PMID 17879260]; chromium atom [PMID 10593907]; chromium(6+) [PMID 23748240, 25448439]; chrysin [PMID 18457675, 21515303, 30016632, 30578657]; ciglitazone [PMID 17425601]; cilostazol [PMID 20131233]; cimetidine [PMID 12065299, 12107048].
RELA is affected by cinnamaldehyde [PMID 18304597, 20351055]; cisplatin [PMID 17021654, 19003803, 20959455, 21088498, 21526214, 21737676 and 16 more]; clofibrate [PMID 16600694]; cobalt dichloride [PMID 20974702, 21457705, 21499890, 21533553, 22275802, 22343435 and 2 more]; cordycepin [PMID 24346509, 31746344]; corosolic acid [PMID 28506699]; cortisol [PMID 15358673]; coumarins [PMID 25231984]; cremastranone [PMID 24752613]; crocidolite asbestos [PMID 8969274, 9378980, 10022265, 17322126, 21570478, 21762757 and 2 more]; cudraflavone B [PMID 23881456]; curcumin [PMID 12216086, 12388107, 15489888, 15911101, 16023083, 16173963 and 30 more]; cycloheximide [PMID 16637064]; cyclosporin A [PMID 20106945, 22343435]; cylindrospermopsin [PMID 24921660]; cytarabine [PMID 12853972]; dabrafenib [PMID 27458080]; dapsone [PMID 21436242]; daunorubicin [PMID 21518493]; deferiprone [PMID 33285147]; deguelin [PMID 17015749, 19365708, 22623043, 28529457]; deoxycholic acid [PMID 17644113]; deoxynivalenol [PMID 17636245, 18599499, 20347963, 22003189, 22846391, 34400200 and 1 more]; desloratadine [PMID 36617552]; dexamethasone [PMID 10467400, 11367517, 15489888, 19853017, 23306105, 26806094 and 2 more].
RELA is affected by dexamethasone phosphate [PMID 17931716]; diallyl trisulfide [PMID 24788927, 25927362, 30396169]; diazepam [PMID 10700573]; dibenziodolium [PMID 11950692, 15308628, 19281832, 27393034]; diclofenac [PMID 15489888, 24752500]; dicoumarol [PMID 10531305, 17669387]; dicrotophos [PMID 28302478]; dieckol [PMID 33164846]; diethyl maleate [PMID 20116392, 35724838]; diethylstilbestrol [PMID 16413991]; diisononyl phthalate [PMID 31154059]; diltiazem [PMID 15652234]; dimethyl fumarate [PMID 26683377]; dimethylarsinic acid [PMID 23192986]; diosgenin [PMID 16331273]; dioxygen [PMID 11034997, 11950692, 17468103, 17671207, 21296072, 21926265 and 6 more]; disodium selenite [PMID 12867288, 21215776]; docebenone [PMID 17925309]; docosahexaenoic acid [PMID 15698426, 27329536, 31499122]; dodecanoic acid [PMID 18413660]; dorsomorphin [PMID 29753072]; doxorubicin [PMID 15505089, 15555623, 15571967, 15870702, 15899819, 15911101 and 13 more]; ebselen [PMID 14572605]; ellagic acid [PMID 12002526, 27473819]; emamectin benzoate [PMID 36269090].
RELA is affected by entinostat [PMID 15964800, 20421217]; enzyme inhibitor [PMID 23301498]; eriodictyol [PMID 20438634]; erlotinib hydrochloride [PMID 28101945, 32535744]; esculetin [PMID 30171828]; estriol [PMID 12547825]; etacrynic acid [PMID 35724838]; ethanol [PMID 10573527, 17887948, 18295389, 24899502, 26220687, 28013186]; ethyl acetate [PMID 11306435]; ethylisopropylamiloride [PMID 12107048]; eugenol [PMID 10871845]; fasudil [PMID 30924981]; fenbendazole [PMID 35569513]; fenofibrate [PMID 16600694, 20520642, 20580385, 25545733]; ferruginol [PMID 30086653]; ferulic acid [PMID 26270818]; fexofenadine [PMID 15663564]; fisetin [PMID 18958421]; flubendazole [PMID 32652169]; fluorocarbon [PMID 21933601]; fluticasone [PMID 15531761, 31822346]; fluvastatin [PMID 9081680]; folic acid [PMID 26056802, 29685624]; formaldehyde [PMID 23059809]; fucoidan [PMID 16201850].
RELA is affected by fulvestrant [PMID 24771768, 27522653, 28390675]; gadodiamide [PMID 20959327]; gadolinium atom [PMID 34878122]; galangin [PMID 23535185]; gallic acid [PMID 21420233, 22245431, 27087131, 27634460]; gallocatechin [PMID 26187476]; garcinol [PMID 19281832]; gastrin-17 [PMID 15623601]; gefitinib [PMID 19318490]; geldanamycin [PMID 37586545]; gemcitabine [PMID 17039268, 20523344, 29782821]; genistein [PMID 21078540, 23452621]; gingerol [PMID 17454143]; ginsenoside F1 [PMID 29412148]; gliotoxin [PMID 14527959]; glutathione [PMID 16219905, 17640567, 20116392, 20351055]; glycyrrhizinic acid [PMID 29452068]; gold molecular entity [PMID 30096344]; graphite [PMID 25446327]; guggulsterone [PMID 15322087]; harmaline [PMID 12065299, 12107048]; helenalin [PMID 15930313, 16024638, 18413660, 28495310]; heparin [PMID 10843908, 26677073]; heterocyclic compound [PMID 26683377]; hexadecanoic acid [PMID 21745629, 25108154, 25815690, 26422990, 32613381, 35235096 and 1 more].
RELA is affected by histamine [PMID 9609743, 11336536, 29452068]; homocysteine [PMID 17586618, 24224954, 25888188]; hyaluronic acid [PMID 17879260, 31226360]; hydralazine [PMID 27238871]; hydrogen peroxide [PMID 9378980, 9973483, 10022265, 11961005, 15081873, 16249388 and 12 more]; hydroquinone [PMID 16928326, 23288922, 30090394, 36646296]; hydroxychloroquine [PMID 25321315]; hydroxysafflor yellow A [PMID 32705535]; hydroxytyrosol [PMID 22595400]; ibrutinib [PMID 26254443]; ibuprofen [PMID 9890559, 10328874, 10602496, 15489888]; icariin [PMID 17499557]; idelalisib [PMID 31445927]; imatinib methanesulfonate [PMID 15100154, 21935477, 27492973, 35190838]; indole-3-acetic acid [PMID 30324315]; indole-3-methanol [PMID 15811958, 16082211, 21948866, 32070777]; indometacin [PMID 15489888, 17873517, 18059344]; inuviscolide [PMID 17919456]; iohexol [PMID 29705293]; iomeprol [PMID 21036957]; iopamidol [PMID 29705293]; irinotecan [PMID 16685529, 18182997]; iron(2+) sulfate (anhydrous) [PMID 17879260, 22099153]; isoeugenol [PMID 10871845]; isoflavones [PMID 18640131].
RELA is affected by isoliquiritigenin [PMID 15729620]; isovitexin 8-C-beta-glucoside [PMID 26084452, 29567563]; ivermectin [PMID 32959892]; kaempferol [PMID 20438634]; lactacystin [PMID 17644113]; lapatinib [PMID 26643609]; lead nitrate [PMID 23451106, 31682781]; lead(0) [PMID 22313790]; leptomycin B [PMID 25704882]; levamisole [PMID 15047127]; licoricidin [PMID 29782821]; lipophosphoglycan [PMID 15910421]; lipopolysaccharide [PMID 1970628, 9081680, 9973483, 10328874, 10531305, 10640779 and 246 more]; lipoxin A4 [PMID 23063943]; lithium chloride [PMID 24085292]; lithocholic acid [PMID 18515093, 31472180]; lonafarnib [PMID 15090542]; lupeol [PMID 27235710]; lutein [PMID 20347963]; luteolin [PMID 15113938, 15334063, 19557821, 21601631, 25448439, 30133131 and 1 more]; luteolin 7-O-neohesperidoside [PMID 26084452]; luzindole [PMID 26283214]; malaoxon [PMID 30673264]; malathion [PMID 28987951, 30673264]; mancozeb [PMID 16112155, 21375462, 27235710].
RELA is affected by mangiferin [PMID 15161907, 21547680, 26996543]; masoprocol [PMID 17395008]; medroxyprogesterone acetate [PMID 15358673]; melamine [PMID 22915474]; melatonin [PMID 26283214, 37028639]; melittin [PMID 18507870, 20082219, 21456063, 22926441]; menadione [PMID 20030669]; mercaptoethanol [PMID 7491977]; mercaptopurine [PMID 12697733]; mercury dichloride [PMID 12426138]; metformin [PMID 16385087, 21054339, 29309887]; methamphetamine [PMID 26283214]; methylarsonic acid [PMID 23192986]; methylarsonous acid [PMID 20045430, 28823542]; methylisothiazolinone [PMID 29110394]; methylmercury compound [PMID 23208443]; mevalonic acid [PMID 17277159, 17322126]; mifepristone [PMID 15358673, 32619553]; miquelianin [PMID 23504962]; mitomycin C [PMID 16019139, 17021654]; mono(2-ethylhexyl) phthalate [PMID 28390675, 38048874]; morphine [PMID 17542780, 22258905]; morusin [PMID 25476160, 33035517]; moxifloxacin [PMID 16352735]; muramyl dipeptide [PMID 18413660, 22003189].
RELA is affected by mycophenolic acid [PMID 20302854]; myo-inositol hexakisphosphate [PMID 38000455]; myricetin [PMID 18958421]; naproxen [PMID 15489888]; naringin [PMID 21500970, 22766066]; neratinib [PMID 22242139]; neurotensin [PMID 17000667]; nickel atom [PMID 22287454]; nickel dichloride [PMID 26026961, 30016632]; nickel sulfate [PMID 17636246, 25673294]; niclosamide [PMID 20215516, 26116531, 26643609, 27492973]; nicotinamide [PMID 24962570]; nitroprusside [PMID 17067557, 18507870]; nonivamide [PMID 36847817]; o-anisidine [PMID 28089782]; okadaic acid [PMID 9973483, 11591705, 27050422, 35577138]; oleanolic acid [PMID 26362502, 26612655, 31401087, 32894642]; oleuropein [PMID 22595400]; oligomycin [PMID 24609059]; omacetaxine mepesuccinate [PMID 31307525]; osthole [PMID 22503731]; oxidopamine [PMID 20851755, 31247335]; ozone [PMID 12162464, 15064226, 23665308, 26270818, 27842206]; paclitaxel [PMID 17039268, 17701358, 18098270, 19944065, 29309887, 34654991 and 1 more]; panobinostat [PMID 22923501].
RELA is affected by paraquat [PMID 16919916, 20506652, 20851755, 22043816, 23510834, 24609059 and 23 more]; paricalcitol [PMID 17715259]; parthenolide [PMID 16921510, 18413660, 18463201, 19284563, 19303104, 20093109 and 2 more]; patchouli alcohol [PMID 23348408]; pelargonidin [PMID 30753810]; pentachlorophenol [PMID 35550411]; peptide [PMID 10723127, 11723063, 15145317, 16056267, 19590578, 20696886 and 1 more]; peptidoglycan [PMID 15893496]; perfluorooctane-1-sulfonic acid [PMID 21075133]; perfluorooctanoic acid [PMID 21075133, 22322153, 24960061, 29753068]; pergolide [PMID 15081873]; peroxynitrous acid [PMID 14572605]; pevonedistat [PMID 24634471]; phenethyl caffeate [PMID 15291876, 16052512, 26562779]; phenethyl isothiocyanate [PMID 32070777]; phenobarbital [PMID 10700573]; phenylarsine oxide [PMID 25417048]; phenylbutazone [PMID 15489888]; phenytoin [PMID 10700573]; phorbol 13-acetate 12-myristate [PMID 8573121, 9973483, 10692565, 14527959, 16174796, 16376386 and 48 more]; piperine [PMID 15531295, 21354279]; platycodin D [PMID 16631160, 23867902, 24854572, 27743553]; poly(I:C) [PMID 18779317, 24709138, 27836898]; poly(ethylene imine) [PMID 28223195]; polyphenol [PMID 21682256].
RELA is affected by polyphosphates [PMID 27458080, 27481191]; polysaccharide [PMID 25305479]; potassium dichromate [PMID 20619327]; prilocaine [PMID 37561044]; progesterone [PMID 15358673, 17437195, 22615136]; prostaglandin E2 [PMID 22188298]; protein kinase inhibitor [PMID 21173233, 29105997]; pterostilbene [PMID 18852136]; puerarin [PMID 21884717]; pyranone [PMID 21296074]; pyrrolidine dithiocarbamate [PMID 10661865, 11739238, 11961005, 12016129, 12388107, 14527959 and 13 more]; quercetin [PMID 15113938, 16794257, 17588137, 18852136, 18958421, 19557821 and 16 more]; quinazolines [PMID 23585867]; raloxifene hydrochloride [PMID 16497877, 16798746]; rasagiline [PMID 14687604]; regorafenib [PMID 30801954]; resiquimod [PMID 28924041]; ritonavir [PMID 16174765]; rocaglamide [PMID 31433962]; roflumilast [PMID 33757793]; romidepsin [PMID 18223231]; rotenone [PMID 11950692, 17395008, 31408661]; rubimaillin [PMID 23466342]; rutin [PMID 19557821, 21756928]; sappanchalcone [PMID 21963806].
RELA is affected by sarpogrelate [PMID 34560070]; scoparone [PMID 16376386]; selenic acid [PMID 21215776]; selenomethionine [PMID 14572605, 21215776]; serotonin [PMID 11076827]; sesquiterpene [PMID 30672058]; shikimic acid [PMID 31048002]; silicon dioxide [PMID 24844442, 30698894, 34653535]; simvastatin [PMID 12753293, 16414398, 17038636, 17075836, 17277159, 18463201 and 3 more]; sirolimus [PMID 15571967, 18789402, 22003094, 32156566]; sirtinol [PMID 21745208, 23257246]; sitaxentan [PMID 12388107]; sodium arsenite [PMID 12241537, 12377979, 12676792, 12760830, 15028728, 19616567 and 19 more]; sodium chloride [PMID 23634900]; sodium fluoride [PMID 25540590, 28012895, 29758312, 30225638]; solanine [PMID 34655286]; solasodine [PMID 37121296]; sphingosine 1-phosphate [PMID 26518876]; splitomicin [PMID 20978007]; staurosporine [PMID 20499049]; streptozocin; succinic acid [PMID 31401087]; sulfasalazine [PMID 9486988, 12135912, 14687604, 15269287, 15564333, 15955209 and 2 more]; sulforaphane [PMID 15090468, 16890772, 35724838]; sulindac [PMID 10328874, 15489888, 16159934, 16273229, 18059344, 18575716].
RELA is affected by sulindac sulfide [PMID 11912124, 12085227]; sulindac sulfone [PMID 18059344]; surfactin peptide [PMID 20833156]; syringic acid [PMID 33759321]; tamibarotene [PMID 15498508]; tamoxifen [PMID 15489888, 16497877]; taurocholic acid [PMID 26518876]; telmisartan [PMID 22124178]; temozolomide [PMID 17638900]; teprenone [PMID 34732784, 37307957]; teriflunomide [PMID 9973483]; tetramethylpyrazine [PMID 24961358]; thalidomide [PMID 15687330, 16685529, 17164350]; theophylline [PMID 11770011]; titanium dioxide [PMID 30320338, 31068539]; tomatidine [PMID 23566884]; trans-piceid [PMID 21756928]; tributylstannane [PMID 36319700]; trichostatin A [PMID 15964798, 16904634, 18709356, 25232110]; triclosan [PMID 16253096]; tris(2-chloroethyl) phosphate [PMID 28886428]; triterpene [PMID 27887929]; troglitazone [PMID 15949477, 17425601, 20540935]; tropisetron [PMID 34654991]; trovafloxacin [PMID 32035082].
RELA is affected by ursolic acid [PMID 26134000]; valproic acid [PMID 10700573, 29154799]; vanadyl sulfate [PMID 10521501, 10873158, 11943669]; vorinostat [PMID 12893773, 15300209, 15964800, 16377638, 19643600, 20421217 and 1 more]; wedelolactone [PMID 26422990]; withaferin A [PMID 20438634]; wogonin [PMID 32671444]; xanthohumol [PMID 32070777]; zerumbone [PMID 16007145, 27567548]; zidovudine [PMID 27238871]; zinc dichloride [PMID 27427241]; zinc oxide [PMID 20194077]; zinc protoporphyrin [PMID 20131233, 27375190]; zinc sulfate [PMID 16606632].
RELA is in a complex with ADRM1; AGER; APOA1; AR; BCL2; BCL2L1; BIRC3; BRD4; CCL11; CCL2; CCL3; CDKN1A; CREBBP; CXCL10; CXCL8; EP300; ESR1 [PMID 16331275]; EZH2; F3; FASLG; GADD45G; ICAM1; IER3; IL12A; IL12B.
RELA is in a complex with IL18; IL6; KDM4B; LCN2; MCL1; MIR21; MMP9; MST1R; NFKB1 [PMID 9556555, 9738011, 11973130, 12620219, 12972430, 14707079 and 3 more]; NFKBIA [PMID 9135156, 9738011, 9751059, 11973130, 12620219, 12972430 and 3 more]; PMAIP1; PPARG; PTGDS; PTGS2; REL [PMID 9135156, 14681455, 14743216, 15782119, 17072323, 30205516]; RORA; SAT1; SOD2; SRI; STAT3 [PMID 12057007]; TERT; TGM2; TNF; TP53; TP63.
RELA is in a complex with VCAM1.